A compound

## Properties
* Formula: (C19H20N2)2. C10H8O6S2
* Exact mass: 840.3015
* Mol weight: 841.0479

This compound is Mebhydrolin napadisilate.
KEGG compound C13254
Also called: Diazoline

## Comment
* Same as: D01786

## Cross-references
* CAS: 6153-33-9
* PubChem: 585998
* ChEBI: 31803
* NIKKAJI: J220.288C
